MNXR130348: reaction in the MetaNetX namespace

Reaction: butirosin A (MNXM1107934) + ATP (MNXM3) = Butirosin A phosphate (MNXM167348) + ADP (MNXM40333)
Not balanced or not checked.
Compounds:
- butirosin A (MNXM1107934; chebi:65112), C21H41N5O12, charge 0, SMILES NCC[C@H](O)C(=O)N[C@@H]1C[C@H](N)[C@@H](O[C@H]2O[C@H](CN)[C@@H](O)[C@H](O)[C@H]2N)[C@H](O[C@@H]2O[C@H](CO)[C@H](O)[C@H]2O)[C@H]1O
- ATP (MNXM3; chebi:30616), C10H12N5O13P3, charge -4, SMILES NC1=NC=NC2=C1N=CN2[C@@H]1O[C@H](COP(=O)([O-])OP(=O)([O-])OP(=O)([O-])[O-])[C@@H](O)[C@H]1O
- Butirosin A phosphate (MNXM167348; sabiorkM:26312)
- ADP (MNXM40333; chebi:456216), C10H12N5O10P2, charge -3, SMILES NC1=NC=NC2=C1N=CN2[C@@H]1O[C@H](COP(=O)([O-])OP(=O)([O-])[O-])[C@@H](O)[C@H]1O
EC numbers: 2.7.1

The same reaction in each source database:
- SABIO-RK 11250: ATP + Butirosin A = ADP + Butirosin A phosphate
